Pathway: hydrogen sulfide biosynthesis
Organism: Chlorobium phaeovibrioides (strain DSM 265 / 1930) (Prosthecochloris vibrioformis (strain DSM 265))

Class: Sulfur metabolism

Sub-pathway: sulfite from sulfate
Step 1 of 3: Sulfate adenylyltransferase subunit 2, gene cysD (Cvib_0630), UniProt A4SDU0, EC 2.7.7.4
  sulfate + ATP + H(+) = adenosine 5'-phosphosulfate + diphosphate [RHEA:18133]
  Function: With CysN forms the ATP sulfurylase (ATPS) that catalyzes the adenylation of sulfate producing adenosine 5'-phosphosulfate (APS) and diphosphate, the first enzymatic step in sulfur assimilation pathway. APS synthesis involves the formation of a high-energy phosphoric-sulfuric acid anhydride bond driven by GTP hydrolysis by CysN coupled to ATP hydrolysis by CysD.
  Evidence for the pathway: by sequence model
